MNXR194301: reaction in the MetaNetX namespace

Reaction: L-threonyl-[protein] + UTP = uridylyl-L-threonyl-[protein] + diphosphate
Not balanced or not checked.
Compounds:
- L-threonyl-[protein] (MNXM1090235; rheaG:11060)
- UTP (MNXM1101474; chebi:46398), C9H11N2O15P3, charge -4, SMILES O=C1C=CN([C@@H]2O[C@H](COP(=O)([O-])OP(=O)([O-])OP(=O)([O-])[O-])[C@@H](O)[C@H]2O)C(=O)N1
- uridylyl-L-threonyl-[protein] (MNXM1135006; rheaG:16636)
- diphosphate (MNXM11; chebi:33019), HO7P2, charge -3, SMILES [H]OP(=O)([O-])OP(=O)([O-])[O-]

The same reaction in each source database:
- Rhea 64608: L-threonyl-[protein] + UTP = uridylyl-L-threonyl-[protein] + diphosphate
